Reaction: NADH:oxygen oxidoreductase (H2O2-forming, epimerising)
KEGG reaction R10635

[Equation]
alpha-NADH + H+ + Oxygen <=> NAD+ + Hydrogen peroxide

[Compounds]
- NAD+ (C00003, C21H28N7O14P2)
- Oxygen (C00007, O2)
- Hydrogen peroxide (C00027, H2O2)
- H+ (C00080, H)
- alpha-NADH (C20744, C21H29N7O14P2)

[Substrate-product pairs]
- Oxygen / Hydrogen peroxide (RC02755)
- NAD+ / alpha-NADH (RC03214)

[Enzymes]
- renalase (EC 1.6.3.5)
